MNXR183472: tRNA (N6-dimethylallyladenosine):sulfur-donor,S-adenosyl-L-methionine C2-methylthiotransferase

Reaction: S-adenosyl-L-homocysteine + 5'-deoxyadenosine + L-methionine + 2-Methylthio-N6-dimethylallyladenine in tRNA = 2 S-adenosyl-L-methionine + Sulfur donor + tRNA containing 6-isopentenyladenosine
Not balanced or not checked.
EC numbers: 2.8.4.3 (tRNA-2-methylthio-N(6)-dimethylallyladenosine synthase)

The same reaction in each source database:
- ModelSEED rxn40391 (tRNA (N6-dimethylallyladenosine):sulfur-donor,S-adenosyl-L-methionine C2-methylthiotransferase): 2 S-Adenosyl-L-methionine + tRNA containing 6-isopentenyladenosine + S-donor = S-Adenosyl-homocysteine + L-Methionine + 5'-Deoxyadenosine + 2-Methylthio-N6-dimethylallyladenine in tRNA
